NrdR regulon
Clostridium difficile 630, RegPrecise 3

Biological process: Deoxyribonucleotide biosynthesis
Effector: Deoxyribonucleotides
Regulator family: NrdR
Regulator locus tag: CD2640
Regulog: NrdR - Clostridia-2
Regulator type: Transcription factor
Regulation mode: repressor
Size: 4 genes in 2 operons
Method: comparative genomics reconstruction; positions are relative to the first gene's start codon

Regulated operons:
- nrdD-nrdG. Sites: ATACTACATATAGTGG at -64 (score 5.4); ATACAATATATAGTAA at -32 (score 5.6). Genes: nrdD (CD0108): Ribonucleotide reductase of class III (anaerobic), large subunit (EC 1.17.4.2); nrdG (CD0109): Ribonucleotide reductase of class III (anaerobic), activating protein (EC 1.97.1.4).
- nrdE-nrdF. Sites: ATACTATATGTAGTAT at -186 (score 5.6); TGACTATATGTAGTGC at -154 (score 4.4). Genes: nrdE (CD2995): Ribonucleotide reductase of class Ib (aerobic), alpha subunit (EC 1.17.4.1); nrdF (CD2994): Ribonucleotide reductase of class Ib (aerobic), beta subunit (EC 1.17.4.1).
